Recon3D: Hippurate metabolism
Organism: Homo sapiens
2 reactions.

1. Benzoyl Coenzyme A Formation
   ATP + Benzoate + CoA → AMP + Benzoyl Coenzyme A + Diphosphate  (mitochondria)

2. Hippurate (Benzoylglycinate) Formation
   Benzoyl Coenzyme A + Glycine → N-Benzoylglycine + CoA + H+  (mitochondria)